Organism: Staphylococcus haemolyticus (strain JCSC1435)

Sub-pathway: 2-oxobutanoate from L-threonine
Step 1 of 1: L-threonine dehydratase biosynthetic IlvA, gene ilvA (SH0972), UniProt Q4L7U4, EC 4.3.1.19
  L-threonine = 2-oxobutanoate + NH4(+) [RHEA:22108]
  Cofactors: pyridoxal 5'-phosphate

Sub-pathway: L-isoleucine from 2-oxobutanoate
Step 2 of 4: Ketol-acid reductoisomerase (NADP(+)), gene ilvC (SH0977), UniProt Q4L7T9, EC 1.1.1.86
  (2R)-2,3-dihydroxy-3-methylbutanoate + NADP(+) = (2S)-2-acetolactate + NADPH + H(+) [RHEA:22068]
  (2R,3R)-2,3-dihydroxy-3-methylpentanoate + NADP(+) = (S)-2-ethyl-2-hydroxy-3-oxobutanoate + NADPH + H(+) [RHEA:13493]
  Cofactors: Mg(2+)
  Function: Involved in the biosynthesis of branched-chain amino acids (BCAA). Catalyzes an alkyl-migration followed by a ketol-acid reduction of (S)-2-acetolactate (S2AL) to yield (R)-2,3-dihydroxy-isovalerate. In the isomerase reaction, S2AL is rearranged via a Mg-dependent methyl migration to produce 3-hydroxy-3-methyl-2-ketobutyrate (HMKB). In the reductase reaction, this 2-ketoacid undergoes a metal-dependent reduction by NADPH to yield (R)-2,3-dihydroxy-isovalerate.
  Evidence for the pathway: by sequence model
Step 3 of 4: Dihydroxy-acid dehydratase, gene ilvD (SH0980), UniProt Q4L7T6, EC 4.2.1.9
  (2R)-2,3-dihydroxy-3-methylbutanoate => 3-methyl-2-oxobutanoate + H2O [RHEA:24809]
  (2R,3R)-2,3-dihydroxy-3-methylpentanoate => (S)-3-methyl-2-oxopentanoate + H2O [RHEA:27694]
  Cofactors: [2Fe-2S] cluster, Mg(2+)
  Function: Functions in the biosynthesis of branched-chain amino acids. Catalyzes the dehydration of (2R,3R)-2,3-dihydroxy-3-methylpentanoate (2,3-dihydroxy-3-methylvalerate) into 2-oxo-3-methylpentanoate (2-oxo-3-methylvalerate) and of (2R)-2,3-dihydroxy-3-methylbutanoate (2,3-dihydroxyisovalerate) into 2-oxo-3-methylbutanoate (2-oxoisovalerate), the penultimate precursor to L-isoleucine and L-valine, respectively.
  Evidence for the pathway: by sequence model

Pathway: L-isoleucine biosynthesis (amino-acid biosynthesis) in Staphylococcus haemolyticus (strain JCSC1435).
